MNXR162618: Efflux of sulphate-conjugate-3-methoxy-acetaminophen into hepatic vein

Reaction: H(+) (MNXM1) [side 1] + ADP (MNXM40333) [side 1] + Sulphate-conjugate-3-methoxy-acetaminophen (MNXM744876) [side 2] + phosphate (MNXM9) [side 1] = ATP (MNXM3) [side 1] + Sulphate-conjugate-3-methoxy-acetaminophen (MNXM744876) [side 1] + H2O (WATER) [side 1]
Mass and charge balanced. Transport between compartments.

The same reaction in each source database:
- BiGG S3MEACMPtev (Efflux of sulphate-conjugate-3-methoxy-acetaminophen into hepatic vein): ADP C10H12N5O10P2 [cytosol] + H+ [cytosol] + Phosphate [cytosol] + Sulphate-conjugate-3-methoxy-acetaminophen [extracellular] = ATP C10H12N5O13P3 [cytosol] + H2O H2O [cytosol] + Sulphate-conjugate-3-methoxy-acetaminophen [cytosol]
- VMH S3MEACMPtev: Water [cytosol] + ATP [cytosol] + sulphate-conjugate-3-methoxy-acetaminophen [cytosol] => h [cytosol] + ADP [cytosol] + hydrogenphosphate [cytosol] + sulphate-conjugate-3-methoxy-acetaminophen [extracellular]
